Reaction: H2O + Urea <-> CO2 + 2 NH3 (SABIO-RK)

Canavalia ensiformis: urease (EC 3.5.1.5), P07374. Source: Interpretation of the kinetics of consecutive enzyme-catalyzed reactions (PMID 1182029).
  H2O + Urea => CO2 + NH3; rate law Michaelis-Menten; pH 7.5, 25 °C; kcat 2767 s^-1, Km(Urea) 0.004 ± 0.001 M, concentration(unknown compound) 1.8e-09 M, concentration(Urea) 0.001 to 0.01 M
  H2O + Urea => NH3 + CO2; inhibited by Mn2+; rate law Noncompetitive inhibition; pH 7.5, 25 °C; Km(Urea) 0.004 ± 0.001 M, concentration(unknown compound) 1.8e-09 M, concentration(Urea) 0.01 to 0.1 M, concentration(Mn2+) 0.01 to 0.1 M
Enterobacter aerogenes: urease (EC 3.5.1.5), ureC (P18314), ureB (P18315), ureA (P18316). Source: Kinetic and structural characterization of urease active site variants (PMID 10913264).
  H2O + Urea => NH3 + CO2; rate law Michaelis-Menten; recombinant; pH 7.75; Km(Urea) 0.0024 ± 0.0001 M, concentration(Urea) 0 to 0.05 M, kcat 2970 ± 100 s^-1
  Urea + H2O => CO2 + NH3
  H2O + Urea => NH3 + CO2
  H2O + Urea => CO2 + NH3
  Urea + H2O => NH3 + CO2
Enterobacter aerogenes: urease (EC 3.5.1.5), ureC (P18314), ureB (P18315), ureA (P18316), ureC (P18314). Source: Site-directed mutagenesis of the active site cysteine in Klebsiella aerogenes urease (PMID 1400317).
  H2O + Urea => CO2 + NH3
  H2O + Urea => NH3 + CO2
  values for wildtype, pH 7.75, 37.0 °C: Km(Urea) 0.0029 M
  values for mutant C319A, pH 7.75, 37.0 °C: Km(Urea) 0.005 M
  values for mutant C319S, pH 7.75, 37.0 °C: Km(Urea) 0.0113 M
  values for mutant C319D, pH 7.75, 37.0 °C: Km(Urea) 0.0054 M
Enterobacter aerogenes: urease (EC 3.5.1.5), ureC (P18314), ureB (P18315), ureA (P18316), ureB (P18315). Source: Site-directed mutagenesis of the active site cysteine in Klebsiella aerogenes urease (PMID 1400317).
  H2O + Urea => NH3 + CO2; recombinant; pH 7.75, 37 °C; concentration(Urea) 0 to 0.05 M, Km(Urea) 0.0029 ± 0.0006 M, specific enz. activity 0.02683 mol s^-1 g^-1
Enterobacter aerogenes: urease (EC 3.5.1.5), ureC (P18314), ureB (P18315), ureA (P18316), ureB (P18315). Source: Site-directed mutagenesis of Klebsiella aerogenes urease: identification of histidine residues that appear to function in nickel ligation, substrate binding, and catalysis (PMID 8318888).
  H2O + Urea => NH3 + CO2; recombinant; pH 7.75, 37 °C; concentration(Urea) 0 to 0.05 M, Km(Urea) 0.0023 ± 0.0002 M
  Urea + H2O => NH3 + CO2
  H2O + Urea => NH3 + CO2
Enterobacter aerogenes: urease (EC 3.5.1.5), ureC (P18314), ureB (P18315), ureA (P18316), ureA (P18316). Source: Site-directed mutagenesis of the active site cysteine in Klebsiella aerogenes urease (PMID 1400317).
  Urea + H2O => NH3 + CO2
  values for wildtype, pH 7.75, 37.0 °C: Km(Urea) 0.0029 M
  values for mutant C319A, pH 7.75, 37.0 °C: Km(Urea) 0.005 M
  values for mutant C319S, pH 7.75, 37.0 °C: Km(Urea) 0.0113 M
  values for mutant C319D, pH 7.75, 37.0 °C: Km(Urea) 0.0054 M
Enterobacter aerogenes: urease (EC 3.5.1.5), ureC (P18314), ureB (P18315), ureA (P18316), ureA (P18316). Source: Site-directed mutagenesis of Klebsiella aerogenes urease: identification of histidine residues that appear to function in nickel ligation, substrate binding, and catalysis (PMID 8318888).
  Urea + H2O => NH3 + CO2
  H2O + Urea => CO2 + NH3
  Urea + H2O => CO2 + NH3
  H2O + Urea => NH3 + CO2
  values for wildtype, pH 7.75, 37.0 °C: Km(Urea) 0.0023 M
  values for mutant gammaH96A, pH 7.75, 37.0 °C: Km(Urea) 0.0019 M
  values for mutant betaH39A, pH 7.75, 37.0 °C: Km(Urea) 0.0015 M
  values for mutant betaH41A, pH 7.75, 37.0 °C: Km(Urea) 0.0014 M
  values for mutant alphaH219A, pH 7.75, 37.0 °C: Km(Urea) 1.1 M
  values for mutant alphaH312A, pH 7.75, 37.0 °C: Km(Urea) 0.0016 M
  values for mutant alphaH320A, pH 6.75, 37.0 °C: Km(Urea) 0.0083 M
  values for mutant alphaH321A, pH 7.75, 37.0 °C: Km(Urea) 0.002 M
Helicobacter pylori: urease (EC 3.5.1.5), ureA (P14916), ureB (P69996), ureA (P14916). Source: Characterization of the Helicobacter pylori urease and purification of its subunits (PMID 1857197).
  Urea + H2O => NH3 + CO2; Km(Urea) 0.000475 M
  Urea + H2O => CO2 + NH3; Km(Urea) 0.000482 M
Lactobacillus fermentum: urease (EC 3.5.1.5). Source: Assessment of urea degradation rate in model wine solutions by acid urease from Lactobacillus fermentum (PMID 16910712).
  H2O + Urea => CO2 + NH3; rate law Michaelis-Menten; pH 4, 37 °C; Vmax 5.833e-05 ± 5e-06 katal g^-1, concentration(unknown compound) 38.7 mg/ml, concentration(Urea) 0.000833 to 0.08333 M, Km(Urea) 0.0022 ± 0.001 M
  Urea + H2O => NH3 + CO2; rate law Michaelis-Menten; pH 4, 20 °C; concentration(Urea) 0.000833 to 0.08333 M, Vmax 2.833e-05 ± 3.333e-06 katal g^-1, concentration(unknown compound) 77.5 mg/ml, Km(Urea) 0.0018 ± 0.001 M
  H2O + Urea => CO2 + NH3; rate law Michaelis-Menten; pH 3, 20 °C; concentration(unknown compound) 82.8 mg/ml, concentration(Urea) 0.000833 to 0.08333 M, Km(Urea) 0.0028 ± 0.001 M, Vmax 5.333e-05 ± 6.667e-06 katal g^-1
Oryza sativa: urease (EC 3.5.1.5).
  Urea + H2O => NH3 + CO2; rate law Michaelis-Menten; pH 7.5, 50 °C; concentration(Urea) 0.000125 to 0.004 M, Km(Urea) 0.00053 ± 6e-05 M
Streptococcus salivarius: urease (EC 3.5.1.5), ureC (P50047), ureB (Q55054), ureA (Q55053). Source: Streptococcus salivarius urease: genetic and biochemical characterization and expression in a dental plaque streptococcus (PMID 8550211).
  Urea + H2O => CO2 + NH3; tissue dental plaque; cofactor Ni2+; recombinant; pH 7, 60 °C; Km(Urea) 0.0037 ± 0.0014 M, specific enz. activity 0.02833 katal g^-1, concentration(Ni2+) 1e-05 M, concentration(Urea) 0 to 0.05 M
  H2O + Urea => CO2 + NH3; tissue dental plaque; cofactor Ni2+; pH 7, 60 °C; specific enz. activity 3e-05 katal g^-1, concentration(Urea) 0 to 0.05 M, concentration(Ni2+) 1e-05 M, Km(Urea) 0.00384 ± 0.00212 M
  Urea + H2O => NH3 + CO2; tissue dental plaque; cofactor Ni2+; recombinant; pH 7, 60 °C; concentration(Urea) 0 to 0.05 M, Km(Urea) 0.0037 ± 0.00099 M, concentration(Ni2+) 1e-05 M, specific enz. activity 2.083e-05 katal g^-1